SIAH1
Organism: Homo sapiens
Modification: ubiquitination
Protein name: E3 ubiquitin-protein ligase SIAH1

Substrates and sites (the sources may list a subunit or partner of the modifying enzyme):
1. YBX1: Lys304 [SIGNOR; PMID 35273154]